5-methoxycarbonylmethyl-2-thiouridine-tRNA biosynthesis in Oryza sativa subsp. japonica (Rice)

Class: tRNA modification

Member: Cytoplasmic tRNA 2-thiolation protein 2, gene CTU2 (Os12g0588900), UniProt Q2QMW0
  Location: Cytoplasm
  Function: Plays a central role in 2-thiolation of mcm(5)S(2)U at tRNA wobble positions of tRNA(Lys), tRNA(Glu) and tRNA(Gln). May act by forming a heterodimer with NCS6/CTU1 that ligates sulfur from thiocarboxylated URM1 onto the uridine of tRNAs at wobble position.
  Evidence for the pathway: by sequence model
Member: Elongator complex protein 3, gene ELP3 (Os04g0484900), UniProt Q7X7L3, EC 2.3.1.311
  uridine(34) in tRNA + acetyl-CoA + S-adenosyl-L-methionine + H2O => 5-(carboxymethyl)uridine(34) in tRNA + 5'-deoxyadenosine + L-methionine + CoA + 2 H(+) [RHEA:61020]
  Cofactors: [4Fe-4S] cluster
  Location: Nucleus
  Evidence for the pathway: by similarity
Member: Adenylyltransferase and sulfurtransferase MOCS3, gene MOCS3 (Os02g0804600), UniProt A3ACF3, EC 2.7.7.80, 2.8.1.11
  [molybdopterin-synthase sulfur-carrier protein]-C-terminal Gly-Gly + ATP + H(+) = [molybdopterin-synthase sulfur-carrier protein]-C-terminal Gly-Gly-AMP + diphosphate [RHEA:43616]
  [molybdopterin-synthase sulfur-carrier protein]-C-terminal Gly-Gly-AMP + S-sulfanyl-L-cysteinyl-[cysteine desulfurase] + AH2 = [molybdopterin-synthase sulfur-carrier protein]-C-terminal-Gly-aminoethanethioate + L-cysteinyl-[cysteine desulfurase] + A + AMP + 2 H(+) [RHEA:48612]
  Cofactors: Zn(2+)
  Location: Cytoplasm, cytosol
  Evidence for the pathway: by sequence model
Member: Cytoplasmic tRNA 2-thiolation protein 1, gene NCS6 (Os02g0762300), UniProt Q6Z6G6, EC 2.7.7.-
  Location: Cytoplasm
  Function: Plays a central role in 2-thiolation of mcm(5)S(2)U at tRNA wobble positions of tRNA(Lys), tRNA(Glu) and tRNA(Gln). Directly binds tRNAs and probably acts by catalyzing adenylation of tRNAs, an intermediate required for 2-thiolation. It is unclear whether it acts as a sulfurtransferase that transfers sulfur from thiocarboxylated URM1 onto the uridine of tRNAs at wobble position.
  Evidence for the pathway: by sequence model
Member: Ubiquitin-related modifier 1 homolog, gene URM1 (Os07g0466300), UniProt Q0D6M1
  Location: Cytoplasm
  Function: Acts as a sulfur carrier required for 2-thiolation of mcm(5)S(2)U at tRNA wobble positions of cytosolic tRNA(Lys), tRNA(Glu) and tRNA(Gln). Serves as sulfur donor in tRNA 2-thiolation reaction by being thiocarboxylated (-COSH) at its C-terminus by MOCS3. The sulfur is then transferred to tRNA to form 2-thiolation of mcm(5)S(2)U. Also acts as a ubiquitin-like protein (UBL) that is covalently conjugated via an isopeptide bond to lysine residues of target proteins. The thiocarboxylated form serves as substrate for conjugation and oxidative stress specifically induces the formation of UBL-protein conjugates.
  Evidence for the pathway: by sequence model
